Curated chemical-gene interactions, Comparative Toxicogenomics Database
Organism: Mus musculus

The compound results in decreased expression of mRNA:
- Ccl2, Tgfb1 (PMID 16445573)

Compound: Feitai (MeSH C500582)
